CM_PM19804630_MB2::Activation_ERK (Virtual Cell model, repository virtualcell/vcdb)

cloned from 'CM_PM19804630_MB2::Activation_ERK' owned by user PraneetDangol
cloned from 'CM_PM19804630_MB2::Activation_ERK' owned by user ModelBrick
cloned from 'Agarwal Orton2009 - ModelBrick_Erk' owned by user savi06
cloned from 'Orton2009 - ModelBrick_Erk' owned by user mblinov
cloned from 'Orton2009 - ModelBrick_Erk' owned by user cab15130


Species
- species_8: symbol Mek_act; initial 0
- species_10: symbol Erk_act; initial 0
- species_11: symbol Erk; initial 600000
- species_26: symbol PP2A_act; initial 120000

Reactions
1. Erk_Activation: species_11 => species_10
   modifier: species_8 (raises the rate)
   rate = (Kcat_act * Mek_act * Erk / (km_act + Erk))
   in cell
2. Erk_Deactivation: species_10 => species_11
   modifier: species_26 (raises the rate)
   rate = (Kcat_inact * PP2A_act * Erk_act / (km_inact + Erk_act))
   in cell

Parameters
km_inact = 3.49649e+06 mmol.ml-1; Kcat_inact = 8.8912 min-1; km_act = 1.00734e+06 mmol.ml-1; Kcat_act = 9.85367 min-1